Newfoundland rod-cone dystrophy
KEGG disease H01009
Category: Nervous system disease

Newfoundland rod-cone dystrophy (NFRCD) is a disorder characterized by retinal dystrophy reminiscent of retinitis punctata albescens with a substantially lower age at onset and more-rapid and distinctive progression. Mutations in RLBP1 gene, encoding the cellular retinaldehyde-binding protein, are likely to cause NFRCD.

## Genes
RLBP1 (retinaldehyde binding protein 1)

## Classification
Human diseases in ICD-11 classification > 09 Diseases of the visual system > Disorders of the eyeball posterior segment > Disorders of the retina > 9B70  Inherited retinal dystrophies

## Cross-references
ICD-11: 9B70
MeSH: C564391
OMIM: 607476

## References
Eichers ER et al. Newfoundland rod-cone dystrophy, an early-onset retinal dystrophy, is caused by splice-junction mutations in RLBP1. Am J Hum Genet 70:955-64 (2002) doi:10.1086/339688
